Phospholipid metabolism in Staphylococcus saprophyticus subsp. saprophyticus (strain ATCC 15305 / DSM 20229 / NCIMB 8711 / NCTC 7292 / S-41)

Class: Lipid metabolism

Member: Phosphate acyltransferase, gene plsX (SSP1540), UniProt Q49X13, EC 2.3.1.274
  a fatty acyl-[ACP] + phosphate = an acyl phosphate + holo-[ACP] [RHEA:42292]
  Location: Cytoplasm
  Evidence for the pathway: by sequence model
Member: Glycerol-3-phosphate acyltransferase, gene plsY (SSP1405), UniProt Q49XE7, EC 2.3.1.275
  an acyl phosphate + sn-glycerol 3-phosphate = a 1-acyl-sn-glycero-3-phosphate + phosphate [RHEA:34075]
  Location: Cell membrane; Multi-pass membrane protein
  Evidence for the pathway: by sequence model
